Pathway figure: The canonical Notch signaling pathway
Paper: Impact of Notch Signaling on Inflammatory Responses in Cardiovascular Disorders. Thibaut Quillard, et al. Int J Mol Sci. 2013 Apr;14(4):6863-6888. PMC3645668, F1
Text mining of the figure suggests these Mus musculus genes: Notch1, Notch2, Notch3, Notch4

Caption: Schematic illustration of the canonical Notch signaling pathway. Notch is a heterodimeric cell-surface receptor family (Notch 1–4). Notch family members are composed of an extracellular ligand-binding domain that is non-covalently associated with a single-pass transmembrane domain. There are two distinct families of Notch ligands in mammals, known as the Jagged ligands (Jagged1 and Jagged2) and the Delta-like ligands (consisting of Dll1, Dll3 and Dll4). Dll and Jagged proteins trigger the canonical Notch signaling pathway, wherein binding of a ligand to a Notch receptor results in the cleavage of the receptor at a site in the transmembrane domain. Upon binding by either Dll or Jagged ligands, Notch undergoes proteolytic cleavages catalyzed by A disintegrin and metalloproteinase (ADAM) proteases and the γ-secretase complex, leading to the translocation of the notch intracellular domain (NICD) into the nucleus. NICD interacts with the transcriptional repressor, recombination-signal-binding protein for immunoglobulin-kJ region (RBP-J) in the CSL complex (CBF1/RBP-j/Su(H)/Lag-1). The NICD interaction with RBP-J also recruits Mastermind (MAML) protein. The new transcriptional complex of NICD-RBP-J-MAML converts RBP-J from a repressor to a transcriptional activator. The Hes (hairy and enhancer of split) proteins subsequently regulate the expression of genes involved in Notch-dependent processes, including apoptosis, proliferation or differentiation for cell-fate determination.
